azelnidipine
Homo sapiens, Comparative Toxicogenomics Database, MeSH C061679

Azelnidipine results in decreased activity of protein:
- AR (PMID 25257666)
- CYP2J2 (PMID 30965050)

Interactions in context:
- NADP promotes the reaction [azelnidipine results in decreased activity of CYP2J2 protein] (PMID 30965050)

Effects on cell and tissue processes:
- azelnidipine results in increased positive regulation of cell death, in HEK293 Cells (PMID 25257666)
